Regulon: TPP regulon
Species: Neisseria meningitidis MC58
Database: RegPrecise 3
Biological process: Thiamine biosynthesis
Effector: Thiamine pyrophosphate
Regulator family: RF00059
Regulog: TPP - Various betaproteobacteria
Regulator type: RNA regulatory element
Size: 4 genes in 2 operons
Method: comparative genomics reconstruction; positions are relative to the first gene's start codon

Regulated operons:
Operon thiC
  Element: AACATTGAAACAGGG... at -193 (score 64)
  thiC (NMB2040): Thiamin biosynthesis protein ThiC
Operon cytX-thiO-thiE
  Element: GCTCCTTGTCGGAGT... at -169 (score 62.3)
  cytX (NMB2067): Predicted hydroxymethylpyrimidine transporter CytX
  thiO (NMB2068): Glycine oxidase ThiO (EC 1.4.3.19)
  thiE (NMB2069): Thiamin-phosphate pyrophosphorylase (EC 2.5.1.3)
